Relations of Homo sapiens SPRY2 in Comparative Toxicogenomics Database, through Pathway Commons
Pathway Commons computed the links between genes from records about chemicals. Many just mean that two genes share a chemical or a treatment in the cited papers.

SPRY2 changes the state of MAPK1 [PMID 20881000]; MAPK3 [PMID 20881000].
SPRY2 has its expression controlled by AGT; MIR21 [PMID 26026961].
SPRY2 is affected by 2,2',4,4'-Tetrabromodiphenyl ether [PMID 19095052]; 2-methylcholine [PMID 21179406]; 4-hydroxynon-2-enal [PMID 12419474]; 8-Br-cAMP [PMID 22079614]; Arsenic [PMID 25304211]; CGP 52608 [PMID 28238834]; Dasatinib [PMID 20579391]; FR900359 [PMID 37730182]; N(alpha)-methyl-L-tryptophan [PMID 31054353]; S-(1,2-dichlorovinyl)-L-cysteine [PMID 33725128, 35811015]; all-trans-retinoic acid [PMID 15498508, 23724009]; arsenite(3-) [PMID 22387281]; atrazine [PMID 22378314]; bisphenol A [PMID 20170705, 21786754, 25181051, 29275510]; calcitriol [PMID 16002434]; cisplatin [PMID 27392435]; cobalt dichloride [PMID 19320972]; copper(II) sulfate [PMID 19549813]; crocidolite asbestos [PMID 18687144, 25757056, 29523930]; crocin-1 [PMID 36988377]; cyclosporin A [PMID 20106945]; diallyl trisulfide [PMID 34995734]; dioxygen [PMID 20881000]; ethyl methanesulfonate [PMID 23649840]; formaldehyde [PMID 20655997].
SPRY2 is affected by fulvestrant [PMID 31601247]; hydrogen peroxide [PMID 12419474, 20044591]; isobutanol [PMID 29432896]; leflunomide [PMID 28988120]; lipopolysaccharide [PMID 35811015]; menadione [PMID 20044591]; methyl methanesulfonate [PMID 23649840]; methylisothiazolinone [PMID 31629900]; methylmercury chloride [PMID 28001369]; nickel atom [PMID 20881000]; nickel dichloride [PMID 26026961]; paracetamol [PMID 26690555, 29067470]; phenobarbital [PMID 19159669]; potassium chromate [PMID 22714537]; succimer [PMID 26378955]; sunitinib [PMID 31533062]; tamibarotene [PMID 15498508]; taurine [PMID 16579726]; temozolomide [PMID 31758290]; thapsigargin [PMID 22378314]; torcetrapib [PMID 23228038]; trichostatin A [PMID 26272509]; tunicamycin [PMID 22378314, 29453283]; urethane [PMID 28818685]; valproic acid [PMID 21427059, 22045034, 23179753, 24935251, 25192806, 25979313 and 2 more].
SPRY2 is affected by valsartan [PMID 19225232]; vorinostat [PMID 27188386].
SPRY2 is in a complex with KDM3A; RORA.